FCGR3A-mediated phagocytosis (part 2 of 2)

Organism: Homo sapiens
Source: Reactome R-HSA-9664422; GO: Fc-gamma receptor signaling pathway involved in phagocytosis (GO:0038096)

Part of: Leishmania phagocytosis

Steps in order, 27 in all:

Step 27. IgG:Leishmania surface:FCGR3A translocates from plasma membrane to the parasitophorous vacuole
Reaction: Mother filament:branching complex:daughter filament [cytosol] + Myosin [cytosol] + IgG:Lma antigens:FCGR3A:p-CD3 dimers [plasma membrane] + ATP [cytosol] -> ADP [cytosol] + Myosin-Actin filaments [cytosol] + Pi [cytosol] + IgG:Leishmania surface:FCGR3A [phagocytic cup]
In addition to the membrane remodeling for pseudopod extension, particle internalization requires a contractility force pulling the forming phagosome into the cytoplasm. Myosin motor proteins are the actin-binding proteins, with ATPase activity move along actin fibers, and produce the driving force for phagosome formation and transport. Several myosin motors including myosins IC, II, V, IXb are involved in FCGR-mediated phagocytosis as force generators and actin-based transport motors (Swanson et al. 1999). Nonmuscle myosin II, is a motor protein known to generate intracellular contractile forces and tension by associating with F-actin. It has been observed to localize around forming phagosomes and suggested a role in phagocytic-cup squeezing during FCGR-mediated phagocytosis. Each myosin II motor protein exists as a complex consisting of two copies each of myosin II heavy chain (MHC), essential light chains (ELC), and myosin regulatory light chain (MRLC). Selective inhibition of myosin II by ML-7, a myosin light-chain kinase (MLCK) inhibitor, prevents phagocytic cup closure, but not pseudopod extension for the formation of phagocytic cups in FCGR-mediated phagocytosis (Grooves et al. 2008, Araki 2006). Tight ring of actin filaments within the elongating pseudopodia squeezes the deformable particles. In the classical zipper model for phagocytosis, the pseudopod extends over the IgG-coated particles, in which FCGRs in the phagocyte plasma membrane interact sequentially with Fc portions of IgG molecules zippering the membrane along the particle. This sequential IgG-FCGR binding might not occur by itself, but requires forced zipper closure, where myosin-II contractile activity may promote the binding between the FCGR and its ligands, to facilitate the efficient extension and subsequent closure of phagocytic cups (Araki 2006, ). Myosin IC mediates the purse-string-like contraction that closes phagosomes. Myosin-V has been implicated in membrane trafficking events (Swanson et al. 1999).
Where:
  Mother filament:branching complex:daughter filament = complex of 2 F-actin, ARP2/3 complex (ATP bound)
  ARP2/3 complex (ATP bound) = complex of ARPC3, ARPC1A, ARPC2, ARP2:ATP, ARPC5, ARP3:ATP, ARPC1B, ARPC4
  ARP2:ATP = complex of ACTR2, ATP
  ARP3:ATP = complex of ACTR3, ATP
  Myosin = any of MYH2, MYO1C, MYO9B, MYH9, MYO5A
  IgG:Lma antigens:FCGR3A:p-CD3 dimers = complex of IgG:Lma antigens, FCGR3A:p-CD3 dimers
  IgG:Lma antigens = any of IgG:Lma amastigote surface, IgG:LPG1G2
  IgG:Lma amastigote surface = complex of IgG, Lma amastigote surface
  IgG = complex of 2 Ig Antibody Light Chain, 2 IgG Heavy Chain
  Ig Antibody Light Chain = any of Ig Kappa, Ig Lambda
  Ig Kappa = complex of Ig Kappa Light Chain V Region, IGKC
  Ig Kappa Light Chain V Region = any of IGKV4-1, IGKV1-5, IGLV(23-?), IGKV A18 (IGKV2-29), Ig kappa chain V region EV15 (IGKV5-2), Ig kappa chain V-I region AG (IGKV1D-33), Ig kappa chain V-I region AU (IGKV1D-33), Ig kappa chain V-I region BAN (IGKV1-16), Ig kappa chain V-I region DEE (IGKV1D-39), Ig kappa chain V-I region Daudi (IGKV1D-39), Ig kappa chain V-I region Gal (IGKV1-17), Ig kappa chain V-I region HK101 (IGKV1D-16), Ig kappa chain V-I region Wes (IGKV1D-12), Ig kappa chain V-II region Cum (IGKV2D-40), Ig kappa chain V-II region FR (IGKV2D-28), Ig kappa chain V-II region RPMI 6410 (IGKV2-30), Ig kappa chain V-III region B6 (IGKV3-20), Ig kappa chain V-III region POM (IGKV3-15), Ig kappa chain V-III region VG (IGKV3-11), IGHV1-2, IGKV1-12, IGKV2-28 (IGKV2D-28), IGKV2D-30, IGKV3D-20
  Ig Lambda = complex of Ig Lambda C region, Ig Lambda Light Chain V Region
  Ig Lambda C region = any of IGLC1, IGLC2, IGLC3, IGLC6, IGLC7
  Ig Lambda Light Chain V Region = any of IGLV8-61(1-?), IGLV4-3, IGLV1-36(1-?), IGLV2-18(1-?), IGLV2-33(1-?), IGLV3-16(1-?), IGLV5-37(1-?), IGLV1-40(1-?), IGLV1-44(1-?), IGLV3-22(1-?), IGLV7-43(1-?), IGLV5-45(1-?), IGLV4-60(1-?), IGLV10-54(1-?), IGLV2-11(1-?), IGLV2-23(1-?), IGLV3-25(1-?), IGLV3-27(1-?), IGLV3-12(1-?), IGLV7-46(1-?), IGLV11-55(1-?), IGLV4-69(1-?), Ig lambda chain V region 4A (IGLV7-43), Ig lambda chain V-I region HA (IGLV1-47), Ig lambda chain V-I region NEW (IGLV1-51), Ig lambda chain V-I region NEWM (IGLV1-40), Ig lambda chain V-I region VOR (IGLV1-44), Ig lambda chain V-II region BOH (IGLV2-11), Ig lambda chain V-II region MGC (IGLV2-8), Ig lambda chain V-II region NEI (IGLV2-23), Ig lambda chain V-II region TOG (IGLV2-14), Ig lambda chain V-III region LOI (IGLV3-21), Ig lambda chain V-III region SH (IGLV3-19), Ig lambda chain V-IV region Bau (IGLV3-1), Ig lambda chain V-IV region Hil (IGLV3-25), Ig lambda chain V-IV region Kern (IGLV3-27), Ig lambda chain V-VI region AR (IGLV6-57)
  IgG Heavy Chain = complex of Ig Heavy Chain V Region, IgG C region
  Ig Heavy Chain V Region = any of IgH heavy chain V-III region VH26 precursor (IGHV3-23), IGHV7-81(1-?), IGHV(1-?), Ig heavy chain V-I region EU (IGHV1-69), Ig heavy chain V-I region HG3 (IGHV1-46), Ig heavy chain V-II region MCE (IGHV2-5), Ig heavy chain V-II region NEWM (IGHV4-59), Ig heavy chain V-II region OU (IGHV2-70), Ig heavy chain V-II region WAH (IGHV4-39), Ig heavy chain V-III region BRO (IGHV3-13), Ig heavy chain V-III region BUT (IGHV3-53), Ig heavy chain V-III region CAM (IGHV3-30), Ig heavy chain V-III region DOB (IGHV3-9), Ig heavy chain V-III region JON (IGHV3-7), Ig heavy chain V-III region KOL (IGHV3-33), Ig heavy chain V-III region TRO (IGHV3-11), Ig heavy chain V-III region WEA (IGHV3-48), Ig heavy chain V-II region ARH-77 (IGHV4-34), IGHV1-2
  IgG C region = any of IGHG1, IGHG2, IGHG3, IGHG4
  IgG:LPG1G2 = complex of IgG, LPG1G2
  FCGR3A:p-CD3 dimers = complex of FCGR3A, p-CD3 dimers
  p-CD3 dimers = any of p-Y160,Y171-CD3G dimer, p-Y160,Y171-CD3G:p-6Y-CD3Z, p-6Y-CD247 dimer
  p-Y160,Y171-CD3G dimer = complex of 2 p-Y160,Y171-CD3G
  p-Y160,Y171-CD3G: with O4'-phospho-L-tyrosine at 160, O4'-phospho-L-tyrosine at 171
  p-Y160,Y171-CD3G:p-6Y-CD3Z = complex of p-6Y-CD247, p-Y160,Y171-CD3G
  p-6Y-CD247: with O4'-phospho-L-tyrosine at 72, O4'-phospho-L-tyrosine at 83, O4'-phospho-L-tyrosine at 111, O4'-phospho-L-tyrosine at 123, O4'-phospho-L-tyrosine at 142, O4'-phospho-L-tyrosine at 153
  p-6Y-CD247 dimer = complex of 2 p-6Y-CD247
  Myosin-Actin filaments = complex of ADP, Mother filament:branching complex:daughter filament, Myosin
  IgG:Leishmania surface:FCGR3A = complex of IgG:Lma antigens, FCGR3A
Evidence (PubMed): 15466916, 18322649, 16368530, 9885284, 11854399

Participating genes (138): ABI1, ABI2, ABL1, ACTB, ACTG1, ACTR2, ACTR3, ARPC1A, ARPC1B, ARPC2, ARPC3, ARPC4, ARPC5, BAIAP2, BRK1, BTK, CD247, CD3G, CDC42, CRK, CYFIP1, CYFIP2, DOCK1, ELMO1, ELMO2, FCGR3A, FGR, FYN, GRB2, HCK, IGHG1, IGHG2, IGHG3, IGHG4, IGHV, IGHV1-2, IGHV1-46, IGHV1-69, IGHV2-5, IGHV2-70, IGHV3-11, IGHV3-13, IGHV3-23, IGHV3-30, IGHV3-33, IGHV3-48, IGHV3-53, IGHV3-7, IGHV3-9, IGHV4-34, IGHV4-39, IGHV4-59, IGHV7-81, IGKC, IGKV1-12, IGKV1-16, IGKV1-17, IGKV1-5, IGKV1D-12, IGKV1D-16, IGKV1D-33, IGKV1D-39, IGKV2-29, IGKV2-30, IGKV2D-28, IGKV2D-30, IGKV2D-40, IGKV3-11, IGKV3-15, IGKV3-20, IGKV3D-20, IGKV4-1, IGKV5-2, IGLC1, IGLC2, IGLC3, IGLC6, IGLC7, IGLV, IGLV1-36, IGLV1-40, IGLV1-44, IGLV1-47, IGLV1-51, IGLV10-54, IGLV11-55, IGLV2-11, IGLV2-14, IGLV2-18, IGLV2-23, IGLV2-33, IGLV2-8, IGLV3-1, IGLV3-12, IGLV3-16, IGLV3-19, IGLV3-21, IGLV3-22, IGLV3-25, IGLV3-27, IGLV4-3, IGLV4-60, IGLV4-69, IGLV5-37, IGLV5-45, IGLV6-57, IGLV7-43, IGLV7-46, IGLV8-61, LYN, MAPK1, MAPK3, MYH2, MYH9, MYO10, MYO1C, MYO5A, MYO9B, NCK1, NCKAP1, NCKAP1L, NCKIPSD, PTK2, RAC1, SRC, SYK, VAV1, VAV2, VAV3, WAS, WASF1, WASF2, WASF3, WASL, WIPF1, WIPF2, WIPF3, YES1
Leishmania major genes: LPG1G2